ModelSEED model template for microbial. Each reaction is followed by the functional roles that bring it into a model.

2 GTP <=> 2 PPi + cdiGMP (rxn07846; conditional)
H2O + trans-Zeatin riboside monoiphosphate <=> Phosphate + H+ + trans-Zeatin riboside (rxn07859; gapfilling)
ATP + ddca + 2-Acyl-sn-glycero-3-phosphoethanolamine dodecanoyl <=> PPi + AMP + phosphatidylethanolamine didodecanoyl (rxn07946; gapfilling)
ATP + Myristic acid + 2-Acyl-sn-glycero-3-phosphoethanolamine tetradecanoyl <=> PPi + AMP + phosphatidylethanolamine ditetradecanoyl (rxn07947; gapfilling)
ATP + tetradecenoate + 2-Acyl-sn-glycero-3-phosphoethanolamine tetradec-7-enoyl <=> PPi + AMP + phosphatidylethanolamine ditetradec-7-enoyl (rxn07948; gapfilling)
ATP + Palmitate + 2-Acyl-sn-glycero-3-phosphoethanolamine (n-C16:0) <=> PPi + AMP + phosphatidylethanolamine dihexadecanoyl (rxn07949; gapfilling)
ATP + hexadecenoate + 2-Acyl-sn-glycero-3-phosphoethanolamine hexadec-9-enoyl <=> PPi + AMP + phosphatidylethanolamine dihexadec-9enoyl (rxn07950; gapfilling)
ATP + ocdca + 2-Acyl-sn-glycero-3-phosphoethanolamine (n-C18:0) <=> PPi + AMP + phosphatidylethanolamine dioctadecanoyl (rxn07951; gapfilling)
ATP + octadecenoate + 2-Acyl-sn-glycero-3-phosphoethanolamine octadec-11-enoyl <=> PPi + AMP + phosphatidylethanolamine dioctadec-11-enoyl (rxn07952; gapfilling)
ATP + ddca + 2-Acyl-sn-glycero-3-phosphoglycerol dodecanoyl <=> PPi + AMP + Phosphatidylglycerol didodecanoyl (rxn07960; gapfilling)
ATP + Myristic acid + 2-Acyl-sn-glycero-3-phosphoglycerol tetradecanoyl <=> PPi + AMP + Phosphatidylglycerol ditetradecanoyl (rxn07961; gapfilling)
ATP + tetradecenoate + 2-Acyl-sn-glycero-3-phosphoglycerol tetradec-7-enoyl <=> PPi + AMP + Phosphatidylglycerol ditetradec-7-enoyl (rxn07962; gapfilling)
ATP + Palmitate + 2-Acyl-sn-glycero-3-phosphoglycerol hexadecanoyl <=> PPi + AMP + Phosphatidylglycerol dihexadecanoyl (rxn07963; gapfilling)
ATP + hexadecenoate + 2-Acyl-sn-glycero-3-phosphoglycerol hexadec-9-enoyl <=> PPi + AMP + Phosphatidylglycerol dihexadec-9-enoyl (rxn07964; gapfilling)
ATP + ocdca + 2-Acyl-sn-glycero-3-phosphoglycerol octadecanoyl <=> PPi + AMP + Phosphatidylglycerol dioctadecanoyl (rxn07965; gapfilling)
ATP + octadecenoate + 2-Acyl-sn-glycero-3-phosphoglycerol octadec-11-enoyl <=> PPi + AMP + Phosphatidylglycerol dioctadec-11-enoyl (rxn07966; gapfilling)
NADH + H+ + 2-Dehydro-D-gluconate <=> NAD + GLCN (rxn07967; gapfilling)
NADH + H+ + 2-Dehydro-L-gulonate <=> NAD + L-Idonate (rxn07969; gapfilling)
NADPH + H+ + 2-Dehydro-L-gulonate <=> NADP + L-Idonate (rxn07970; conditional)
  requires: gluconate 2-dehydrogenase (EC 1.1.1.215)
(R)-3-hydroxy-cis-dodec-5-enoyl-[acyl-carrier protein] <=> H2O + trans-3-cis-5-dodecenoyl-[acyl-carrier protein] (rxn07976; gapfilling)
(R)-3-hydroxy-cis-myristol-7-eoyl-[acyl-carrier protein] <=> H2O + trans-3-cis-7-myristoleoyl-[acyl-carrier protein] (rxn07977; gapfilling)
(R)-3-hydroxy-cis-palm-9-eoyl-[acyl-carrier protein] <=> H2O + trans-3-cis-9-palmitoleoyl-[acyl-carrier protein] (rxn07978; gapfilling)
R-3-Hydroxyoctadecanoyl-acyl-carrierprotein- <=> H2O + trans-octadec-2-enoyl-[acyl-carrier protein] (rxn07979; gapfilling)
(R)-3-hydroxy-cis-vacc-11-enoyl-[acyl-carrier protein] <=> H2O + trans-3-cis-11-vacceoyl-[acyl-carrier protein] (rxn07980; gapfilling)
(R)-3-Hydroxyacyl-[acyl-carrier protein] <=> H2O + But-2-enoyl-[acyl-carrier protein] (rxn07981; gapfilling)
NADPH + H+ + 3-oxo-cis-dodec-5-enoyl-[acyl-carrier protein] <=> NADP + (R)-3-hydroxy-cis-dodec-5-enoyl-[acyl-carrier protein] (rxn07987; gapfilling)
NADPH + H+ + 3-oxo-cis-myristol-7-eoyl-[acyl-carrier protein] <=> NADP + (R)-3-hydroxy-cis-myristol-7-eoyl-[acyl-carrier protein] (rxn07989; gapfilling)
NADPH + H+ + 3-oxo-cis-palm-9-eoyl-[acyl-carrier protein] <=> NADP + (R)-3-hydroxy-cis-palm-9-eoyl-[acyl-carrier protein] (rxn07991; gapfilling)
NADPH + H+ + 3-Oxooctadecanoyl-[acyl-carrier protein] <=> NADP + R-3-Hydroxyoctadecanoyl-acyl-carrierprotein- (rxn07992; gapfilling)
NADPH + H+ + 3-oxo-cis-vacc-11-enoyl-[acyl-carrier protein] <=> NADP + (R)-3-hydroxy-cis-vacc-11-enoyl-[acyl-carrier protein] (rxn07993; gapfilling)
NADPH + Acetoacetyl-ACP <=> NADP + (R)-3-Hydroxyacyl-[acyl-carrier protein] (rxn07994; gapfilling)
Malonyl-acyl-carrierprotein- + cis-dec-3-enoyl-[acyl-carrier protein] <=> CO2 + ACP + 3-oxo-cis-dodec-5-enoyl-[acyl-carrier protein] (rxn07997; gapfilling)
Malonyl-acyl-carrierprotein- + cis-dodec-5-enoyl-[acyl-carrier protein] <=> CO2 + ACP + 3-oxo-cis-myristol-7-eoyl-[acyl-carrier protein] (rxn07998; gapfilling)
Malonyl-acyl-carrierprotein- + Tetradecenoyl-ACP <=> CO2 + ACP + 3-oxo-cis-palm-9-eoyl-[acyl-carrier protein] (rxn08000; gapfilling)
Malonyl-acyl-carrierprotein- + Palmitoyl-ACP <=> CO2 + ACP + 3-Oxooctadecanoyl-[acyl-carrier protein] (rxn08001; gapfilling)
Malonyl-acyl-carrierprotein- + Hexadecenoyl-ACP <=> CO2 + ACP + 3-oxo-cis-vacc-11-enoyl-[acyl-carrier protein] (rxn08002; gapfilling)
H2O + L-alanine-D-glutamate-meso-2,6-diaminoheptanedioate-D-alanine <=> D-Alanine + L-alanine-D-glutamate-meso-2,6-diaminoheptanedioate (rxn08007; gapfilling)
H2O + 5'-Deoxyadenosine <=> Adenine + 5'-deoxyribose (rxn08013; gapfilling)
ATP + Myristic acid + ACP <=> PPi + AMP + Myristoyl-ACP (rxn08014; gapfilling)
ATP + ACP + tetradecenoate <=> PPi + AMP + H+ + Tetradecenoyl-ACP (rxn08015; gapfilling)
ATP + Palmitate + ACP <=> PPi + AMP + H+ + Palmitoyl-ACP (rxn08016; gapfilling)
ATP + ACP + hexadecenoate <=> PPi + AMP + H+ + Hexadecenoyl-ACP (rxn08017; gapfilling)
ATP + ACP + octadecenoate <=> PPi + AMP + H+ + Octadecenoyl-ACP (rxn08018; gapfilling)
ATP + ocdca + ACP <=> PPi + AMP + H+ + Octadecanoyl-ACP (rxn08019; gapfilling)
ATP + ddca + ACP <=> PPi + AMP + Dodecanoyl-ACP (rxn08020; gapfilling)
ATP + Decanoate + ACP <=> PPi + AMP + Decanoyl-ACP (rxn08021; gapfilling)
ATP + octanoate + ACP <=> PPi + AMP + Octanoyl-ACP (rxn08022; gapfilling)
dTDP-4-acetamido-4,6-dideoxy-D-galactose + Undecaprenyl-diphospho-N-acetylglucosamine-N-acetylmannosaminuronate <=> H+ + dTDP + Undecaprenyl-diphospho N-acetylglucosamine-N-acetylmannosaminuronate-N-acetamido-4,6-dideoxy-D-galactose (rxn08023; gapfilling)
Acetyl-CoA + Anthranilate <=> CoA + N-Acetylanthranilate (rxn08034; gapfilling)
H2O + N-Acetyl-D-galactosamine 1-phosphate <=> Phosphate + N-Acetyl-D-chondrosamine (rxn08035; gapfilling)
H2O + N-Acetyl-D-glucosamine1-phosphate <=> Phosphate + N-Acetyl-D-glucosamine (rxn08038; gapfilling)
Undecaprenyl diphospho N-acetyl-glucosamine + UDP-N-acetyl-D-mannosaminouronate <=> UDP + H+ + Undecaprenyl-diphospho-N-acetylglucosamine-N-acetylmannosaminuronate (rxn08045; gapfilling)
FAD + strcoa <=> FADH2 + (2E)-Octadecenoyl-CoA (rxn08053; gapfilling)
AMP + GTP <=> ADP + GDP (rxn08066; gapfilling)
AMP + ITP <=> ADP + IDP (rxn08067; gapfilling)
H2O + N-Acetyl-D-glucosamine(anhydrous)N-Acetylmuramyl-tripeptide <=> L-alanine-D-glutamate-meso-2,6-diaminoheptanedioate + N-Acetyl-D-glucosamine(anhydrous)N-Acetylmuramic acid (rxn08073; gapfilling)
H2O + 2 H+ + N-Acetyl-D-glucosamine(anhydrous)N-Acetylmuramyl-tripeptide <=> N-Acetyl-D-glucosamine + 1,6-anhydrous-N-Acetylmuramyl-tripeptide (rxn08074; gapfilling)
H2O + N-Acetyl-D-glucosamine(anhydrous)N-Acetylmuramyl-tetrapeptide <=> L-alanine-D-glutamate-meso-2,6-diaminoheptanedioate-D-alanine + N-Acetyl-D-glucosamine(anhydrous)N-Acetylmuramic acid (rxn08076; gapfilling)
H2O + N-Acetyl-D-glucosamine(anhydrous)N-Acetylmuramyl-tetrapeptide <=> D-Alanine + N-Acetyl-D-glucosamine(anhydrous)N-Acetylmuramyl-tripeptide (rxn08077; gapfilling)
H2O + 2 H+ + N-Acetyl-D-glucosamine(anhydrous)N-Acetylmuramyl-tetrapeptide <=> N-Acetyl-D-glucosamine + 1,6-anhydrous-N-Acetylmuramyl-tetrapeptide (rxn08078; gapfilling)
H2O + N-Acetyl-D-glucosamine(anhydrous)N-Acetylmuramic acid <=> N-Acetyl-D-glucosamine + 1,6-anhydrous-N-Acetylmuramate (rxn08080; gapfilling)
L-alanine-D-glutamate <=> L-alanine-L-glutamate (rxn08100; gapfilling)
Pyridoxal phosphate + L-Alanine <=> Pyruvate + Pyridoxamine phosphate (rxn08103; gapfilling)
H2O + NADP + Propanal <=> NADPH + 2 H+ + Propionate (rxn08110; gapfilling)
H2O + NAD + Butanal <=> NADH + 2 H+ + Butyrate (rxn08111; gapfilling)
applipoprotein + phosphatidylethanolamine dihexadecanoyl <=> H+ + Lipoprotein + 2-Acyl-sn-glycero-3-phosphoethanolamine (n-C16:0) (rxn08119; gapfilling)
applipoprotein + Phosphatidylglycerol dihexadecanoyl <=> H+ + Lipoprotein + 2-Acyl-sn-glycero-3-phosphoglycerol hexadecanoyl (rxn08120; gapfilling)
NADH + H+ + Acetol <=> NAD + (R)-1,2-Propanediol (rxn08122; gapfilling)
H2O + 1,6-anhydrous-N-Acetylmuramyl-tripeptide <=> 2 H+ + L-alanine-D-glutamate-meso-2,6-diaminoheptanedioate + 1,6-anhydrous-N-Acetylmuramate (rxn08123; gapfilling)
H2O + 1,6-anhydrous-N-Acetylmuramyl-tetrapeptide <=> 2 H+ + L-alanine-D-glutamate-meso-2,6-diaminoheptanedioate-D-alanine + 1,6-anhydrous-N-Acetylmuramate (rxn08124; gapfilling)
H2O + 1,6-anhydrous-N-Acetylmuramyl-tetrapeptide <=> D-Alanine + 1,6-anhydrous-N-Acetylmuramyl-tripeptide (rxn08125; gapfilling)
S-Adenosyl-L-methionine + 2-Demethylmenaquinol 8 <=> S-Adenosyl-homocysteine + H+ + Menaquinol 8 (rxn08130; gapfilling)
H2O + ATP + 1,6-anhydrous-N-Acetylmuramate <=> ADP + H+ + MurNAc 6-phosphate (rxn08136; gapfilling)
L-Aspartate + Ubiquinone-8 <=> Iminoaspartate + Ubiquinol-8 (rxn08166; gapfilling)
L-Aspartate + Menaquinone 8 <=> Iminoaspartate + Menaquinol 8 (rxn08167; gapfilling)
L-Aspartate + Fumarate <=> Succinate + Iminoaspartate (rxn08168; gapfilling)
2 GSH + H+ + Arsenate <=> H2O + Oxidized glutathione + Arsenite (rxn08171; gapfilling)
2 S-Adenosyl-L-methionine + phosphatidylethanolamine dihexadec-9enoyl <=> 2 S-Adenosyl-homocysteine + 3 H+ + cyclopropane phosphatidylethanolamine dihexadec-9,10-cyclo-anoyl (rxn08206; gapfilling)
2 S-Adenosyl-L-methionine + Phosphatidylglycerol dihexadec-9-enoyl <=> 2 S-Adenosyl-homocysteine + 2 H+ + cyclopropane phosphatidylglycerol dihexadec-9,10-cyclo-anoyl (rxn08207; gapfilling)
2 S-Adenosyl-L-methionine + phosphatidylethanolamine dioctadec-11-enoyl <=> 2 S-Adenosyl-homocysteine + 3 H+ + cyclopropane phosphatidylethanolamine dioctadec-11,12-cyclo-anoyl (rxn08208; gapfilling)
2 S-Adenosyl-L-methionine + Phosphatidylglycerol dioctadec-11-enoyl <=> 2 S-Adenosyl-homocysteine + 2 H+ + cyclopropane phosphatidylglycerol dioctadec-11,12-cyclo-anoyl (rxn08209; gapfilling)
H2O + cardiolipin tetradodecanoyl <=> 1,2-didodecanoyl-sn-glycerol 3-phosphate + Phosphatidylglycerol didodecanoyl (rxn08219; gapfilling)
H2O + cardiolipin tetratetradecanoyl <=> 1,2-ditetradecanoyl-sn-glycerol 3-phosphate + Phosphatidylglycerol ditetradecanoyl (rxn08220; gapfilling)
H2O + cardiolipin tetratetradec-7-enoyl <=> 1,2-ditetradec-7-enoyl-sn-glycerol 3-phosphate + Phosphatidylglycerol ditetradec-7-enoyl (rxn08221; gapfilling)
H2O + cardiolipin tetrahexadecanoyl <=> 1,2-dihexadecanoyl-sn-glycerol 3-phosphate + Phosphatidylglycerol dihexadecanoyl (rxn08222; gapfilling)
H2O + cardiolipin tetrahexadec-9-enoyl <=> 1,2-dihexadec-9-enoyl-sn-glycerol 3-phosphate + Phosphatidylglycerol dihexadec-9-enoyl (rxn08223; gapfilling)
H2O + cardiolipin tetraoctadecanoyl <=> 1,2-dioctadecanoyl-sn-glycerol 3-phosphate + Phosphatidylglycerol dioctadecanoyl (rxn08224; gapfilling)
H2O + cardiolipin tetraoctadec-11-enoyl <=> 1,2-dioctadec-11-enoyl-sn-glycerol 3-phosphate + Phosphatidylglycerol dioctadec-11-enoyl (rxn08225; gapfilling)
2 Phosphatidylglycerol didodecanoyl <=> Glycerol + cardiolipin tetradodecanoyl (rxn08226; gapfilling)
2 Phosphatidylglycerol ditetradecanoyl <=> Glycerol + cardiolipin tetratetradecanoyl (rxn08227; gapfilling)
2 Phosphatidylglycerol ditetradec-7-enoyl <=> Glycerol + cardiolipin tetratetradec-7-enoyl (rxn08228; gapfilling)
2 Phosphatidylglycerol dihexadecanoyl <=> Glycerol + cardiolipin tetrahexadecanoyl (rxn08229; gapfilling)
2 Phosphatidylglycerol dihexadec-9-enoyl <=> Glycerol + cardiolipin tetrahexadec-9-enoyl (rxn08230; gapfilling)
2 Phosphatidylglycerol dioctadecanoyl <=> Glycerol + cardiolipin tetraoctadecanoyl (rxn08231; gapfilling)
2 Phosphatidylglycerol dioctadec-11-enoyl <=> Glycerol + cardiolipin tetraoctadec-11-enoyl (rxn08232; gapfilling)
Carnitine + gamma-butyrobetainyl-CoA <=> gamma-butyrobetaine + Carnitinyl-CoA (rxn08254; gapfilling)
ATP + CoA + Carnitine <=> ADP + Phosphate + Carnitinyl-CoA (rxn08255; gapfilling)
Carnitinyl-CoA <=> D-carnitinyl-CoA (rxn08256; gapfilling)
crotonobetaine + Carnitinyl-CoA => Carnitine + crotonobetainyl-CoA (rxn08257; conditional)
  requires: Crotonobetainyl-CoA:carnitine CoA-transferase (EC 2.8.3.-)
3 H+ + H2CO3 + Cyanate <=> 2 CO2 + NH3 (rxn08277; gapfilling)
H2O + H+ + dATP <=> NH3 + dITP (rxn08313; gapfilling)
H2O + 2,3-dihydroxybenzoylserine <=> L-Serine + 2,3-Dihydroxybenzoate (rxn08328; gapfilling)
7,8-Dihydroneopterin 3'-triphosphate <=> dihydromonapterin-triphosphate (rxn08341; gapfilling)
NADPH + H+ + 2,5-diketo-D-gluconate <=> NADP + 2-Dehydro-L-gulonate (rxn08345; conditional)
  requires: 2,5-didehydrogluconate reductase (EC 1.1.1.274)
NADH + H+ + 2,5-diketo-D-gluconate <=> NAD + 5-Dehydrogluconate (rxn08346; gapfilling)
NADPH + H+ + 2,5-diketo-D-gluconate <=> NADP + 5-Dehydrogluconate (rxn08347; conditional)
  requires: gluconate 2-dehydrogenase (EC 1.1.1.215)
S-Adenosyl-L-methionine + 2-Octaprenyl-3-methyl-5-hydroxy-6-methoxy-1,4-benzoquinol <=> S-Adenosyl-homocysteine + H+ + Ubiquinol-8 (rxn08353; gapfilling)
NADP + D-Serine <=> NADPH + H+ + 2-Aminomalonate semialdehyde (rxn08371; gapfilling)
ATP + 1-Deoxy-D-xylulose <=> ADP + H+ + 1-deoxy-D-xylulose5-phosphate (rxn08380; gapfilling)
NADH + H+ + trans-3-cis-5-dodecenoyl-[acyl-carrier protein] <=> NAD + cis-dodec-5-enoyl-[acyl-carrier protein] (rxn08386; gapfilling)
NADPH + H+ + trans-3-cis-5-dodecenoyl-[acyl-carrier protein] <=> NADP + cis-dodec-5-enoyl-[acyl-carrier protein] (rxn08387; gapfilling)
NADH + H+ + trans-3-cis-7-myristoleoyl-[acyl-carrier protein] <=> NAD + Tetradecenoyl-ACP (rxn08390; gapfilling)
NADPH + H+ + trans-3-cis-7-myristoleoyl-[acyl-carrier protein] <=> NADP + Tetradecenoyl-ACP (rxn08391; gapfilling)
NADH + H+ + (2E)-Hexadecenoyl-[acp] <=> NAD + Palmitoyl-ACP (rxn08392; gapfilling)
NADPH + H+ + (2E)-Hexadecenoyl-[acp] <=> NADP + Palmitoyl-ACP (rxn08393; gapfilling)
NADH + H+ + trans-3-cis-9-palmitoleoyl-[acyl-carrier protein] <=> NAD + Hexadecenoyl-ACP (rxn08394; gapfilling)
NADPH + H+ + trans-3-cis-9-palmitoleoyl-[acyl-carrier protein] <=> NADP + Hexadecenoyl-ACP (rxn08395; gapfilling)
NADH + H+ + trans-octadec-2-enoyl-[acyl-carrier protein] <=> NAD + Octadecanoyl-ACP (rxn08396; gapfilling)
NADPH + H+ + trans-octadec-2-enoyl-[acyl-carrier protein] <=> NADP + Octadecanoyl-ACP (rxn08397; gapfilling)
NADH + H+ + trans-3-cis-11-vacceoyl-[acyl-carrier protein] <=> NAD + Octadecenoyl-ACP (rxn08398; gapfilling)
NADPH + H+ + trans-3-cis-11-vacceoyl-[acyl-carrier protein] <=> NADP + Octadecenoyl-ACP (rxn08399; gapfilling)
4 H+ + core oligosaccharide lipid A + (enterobacterial common antigen)x4 undecaprenyl-diphosphate <=> Bactoprenyl diphosphate + (enterobacterial common antigen)x4 core oligosaccharide lipid A (rxn08407; gapfilling)
2 Undecaprenyl-diphospho N-acetylglucosamine-N-acetylmannosaminuronate-N-acetamido-4,6-dideoxy-D-galactose <=> H+ + Bactoprenyl diphosphate + (enterobacterial common antigen)x2 undecaprenyl-diphosphate (rxn08408; gapfilling)
(enterobacterial common antigen)x2 undecaprenyl-diphosphate + Undecaprenyl-diphospho N-acetylglucosamine-N-acetylmannosaminuronate-N-acetamido-4,6-dideoxy-D-galactose <=> H+ + Bactoprenyl diphosphate + (enterobacterial common antigen)x3 undecaprenyl-diphosphate (rxn08409; gapfilling)
(enterobacterial common antigen)x3 undecaprenyl-diphosphate + Undecaprenyl-diphospho N-acetylglucosamine-N-acetylmannosaminuronate-N-acetamido-4,6-dideoxy-D-galactose <=> H+ + Bactoprenyl diphosphate + (enterobacterial common antigen)x4 undecaprenyl-diphosphate (rxn08410; gapfilling)
(S)-3-Hydroxyoctadecanoyl-CoA <=> H2O + (2E)-Octadecenoyl-CoA (rxn08413; gapfilling)
3 H+ + kdo2-lipid iva + Hexadecenoyl-ACP <=> ACP + KDO(2)-lipid IV(A) with palmitoleoyl (rxn08417; gapfilling)
Myristoyl-ACP + KDO(2)-lipid IV(A) with palmitoleoyl <=> 2 H+ + ACP + cold adapted KDO(2)-lipid (A) (rxn08418; gapfilling)
3 (2,3-Dihydroxybenzoyl)adenylate + 3 L-seryl-AMP <=> 6 AMP + 12 H+ + Enterobactin (rxn08420; gapfilling)
3 H2O + Enterobactin <=> 3 H+ + 3 2,3-dihydroxybenzoylserine (rxn08421; gapfilling)
D-fructose-6-phosphate <=> Glyceraldehyde3-phosphate + Glycerone (rxn08429; gapfilling)
H2O + D-fructose-6-phosphate <=> Phosphate + D-Fructose (rxn08430; gapfilling)
H2O + Tetradecenoyl-ACP <=> ACP + tetradecenoate (rxn08435; gapfilling)
H2O + Palmitoyl-ACP <=> Palmitate + ACP (rxn08436; gapfilling)
H2O + Hexadecenoyl-ACP <=> ACP + hexadecenoate (rxn08437; gapfilling)
H2O + Decanoyl-CoA <=> CoA + H+ + Decanoate (rxn08439; gapfilling)
H2O + Lauroyl-CoA <=> CoA + H+ + ddca (rxn08440; gapfilling)
H2O + Myristoyl-CoA <=> CoA + H+ + Myristic acid (rxn08441; gapfilling)
H2O + Tetradecenoyl-CoA <=> CoA + 2 H+ + tetradecenoate (rxn08442; gapfilling)
H2O + Hexadecenoyl-CoA <=> CoA + 2 H+ + hexadecenoate (rxn08443; gapfilling)
H2O + Octadecenoyl-CoA <=> CoA + 2 H+ + octadecenoate (rxn08445; gapfilling)
H2O + Hexanoyl-CoA <=> CoA + H+ + Hexanoate (rxn08446; gapfilling)
H2O + Octanoyl-CoA <=> CoA + H+ + octanoate (rxn08447; gapfilling)
NADH + FAD + H+ <=> NAD + FADH2 (rxn08458; conditional)
NAD + hydroxymethylglutathione <=> NADH + H+ + S-Formylglutathione (rxn08460; conditional)
GSH + Formaldehyde <=> hydroxymethylglutathione (rxn08463; gapfilling)
ferric 2,3-dihydroxybenzoylserine <=> Fe+3 + 2,3-dihydroxybenzoylserine (rxn08480; gapfilling)
FADH2 + 2 Fe+3 <=> FAD + 2 H+ + 2 Fe+2 (rxn08491; gapfilling)
NADPH + H+ + flavodoxin (oxidized) <=> NADP + flavodoxin (reduced) (rxn08519; gapfilling)
NADH + H+ + Riboflavin <=> NAD + Reduced riboflavin (rxn08521; conditional)
H2O + fructoselysine Phosphate <=> L-Lysine + H+ + D-glucose-6-phosphate (rxn08530; gapfilling)
ATP + fructoselysine <=> ADP + fructoselysine Phosphate (rxn08532; gapfilling)
H2O + D-Galactose 1-phosphate <=> Phosphate + Galactose (rxn08571; gapfilling)
beta D-Galactose <=> Galactose (rxn08582; gapfilling)
GDP-4-dehydro-D-rhamnose <=> GDP-4-oxo-L-fucose (rxn08597; gapfilling)
H2O + GDP-mannose <=> GDP + H+ + D-Mannose (rxn08599; gapfilling)
H2O + O2 + gamma-glutamyl-putrescine <=> NH3 + H2O2 + gamma-glutamyl-gamma-butyraldehyde (rxn08603; gapfilling)
ATP + L-Glutamate + Putrescine <=> ADP + Phosphate + H+ + gamma-glutamyl-putrescine (rxn08604; gapfilling)
Glycogen <=> branching glycogen (rxn08605; gapfilling)
Acetyl-CoA + D-Glucose <=> CoA + 6-Acetyl-D-glucose (rxn08607; gapfilling)
NADPH + H+ + GDP-4-oxo-L-fucose <=> NADP + GDP-L-fucose (rxn08666; gapfilling)
H2O + GppppG <=> 2 GDP + 2 H+ (rxn08667; gapfilling)
2 GSH + glutaredoxin (oxidized) <=> Oxidized glutathione + glutaredoxin (reduced) (rxn08670; gapfilling)
H2O + D-Glucuronate 1-phosphate <=> Phosphate + H+ + Glucuronate (rxn08684; gapfilling)
2 O2 + H2S <=> Sulfate + H+ (rxn08688; gapfilling)
NAD + (S)-3-Hydroxyoctadecanoyl-CoA <=> NADH + H+ + 3-Oxostearoyl-CoA (rxn08700; gapfilling)
Hexadecenoyl-CoA <=> H+ + (2E)-Hexadecenoyl-CoA (rxn08706; gapfilling)
Acetyl-CoA + Hexanoate <=> Acetate + Hexanoyl-CoA (rxn08733; gapfilling)
NADPH + H+ + 2-Aceto-2-hydroxybutanoate <=> NADP + 2,3-Dihydroxy-3-methylvalerate (rxn08764; gapfilling)
CoA + 3-Oxostearoyl-CoA <=> Acetyl-CoA + Palmitoyl-CoA (rxn08767; gapfilling)
core oligosaccharide lipid A + undecaprenyl phosphate-4-amino-4-deoxy-L-arabinose <=> 2 H+ + Undecaprenylphosphate + 4-Amino-4-deoxy-L-arabinose modified core oligosaccharide lipid A (rxn08772; gapfilling)
H2O + L-alanine-D-glutamate-meso-2,6-diaminoheptanedioate <=> meso-2,6-Diaminopimelate + L-alanine-D-glutamate (rxn08773; gapfilling)
H2O + L-alanine-L-glutamate <=> L-Glutamate + L-Alanine (rxn08775; gapfilling)
3 H+ + Palmitate + kdo2-lipid a <=> H2O + hepta-acylated KDO(2)-lipid (A) (rxn08790; gapfilling)
2-Acyl-sn-glycero-3-phosphoethanolamine dodecanoyl + Phosphatidylglycerol didodecanoyl <=> Glycerophosphoethanolamine + acyl phosphatidylglycerol dodecanoyl (rxn08824; gapfilling)
2-Acyl-sn-glycero-3-phosphoethanolamine tetradecanoyl + Phosphatidylglycerol ditetradecanoyl <=> Glycerophosphoethanolamine + acyl phosphatidylglycerol tetradecanoyl (rxn08825; gapfilling)
2-Acyl-sn-glycero-3-phosphoethanolamine tetradec-7-enoyl + Phosphatidylglycerol ditetradec-7-enoyl <=> Glycerophosphoethanolamine + acyl phosphatidylglycerol tetradec-7-enoyl (rxn08826; gapfilling)
2-Acyl-sn-glycero-3-phosphoethanolamine (n-C16:0) + Phosphatidylglycerol dihexadecanoyl <=> Glycerophosphoethanolamine + acyl phosphatidylglycerol hexadecanoyl (rxn08827; gapfilling)
2-Acyl-sn-glycero-3-phosphoethanolamine hexadec-9-enoyl + Phosphatidylglycerol dihexadec-9-enoyl <=> Glycerophosphoethanolamine + acyl phosphatidylglycerol hexadec-9-enoyl (rxn08828; gapfilling)
2-Acyl-sn-glycero-3-phosphoethanolamine (n-C18:0) + Phosphatidylglycerol dioctadecanoyl <=> Glycerophosphoethanolamine + acyl phosphatidylglycerol octadecanoyl (rxn08829; gapfilling)
2-Acyl-sn-glycero-3-phosphoethanolamine octadec-11-enoyl + Phosphatidylglycerol dioctadec-11-enoyl <=> Glycerophosphoethanolamine + acyl phosphatidylglycerol octadec-11-enoyl (rxn08830; gapfilling)
2-Acyl-sn-glycero-3-phosphoglycerol dodecanoyl + Phosphatidylglycerol didodecanoyl <=> Glycerophosphoglycerol + acyl phosphatidylglycerol dodecanoyl (rxn08831; gapfilling)
2-Acyl-sn-glycero-3-phosphoglycerol tetradecanoyl + Phosphatidylglycerol ditetradecanoyl <=> Glycerophosphoglycerol + acyl phosphatidylglycerol tetradecanoyl (rxn08832; gapfilling)
2-Acyl-sn-glycero-3-phosphoglycerol tetradec-7-enoyl + Phosphatidylglycerol ditetradec-7-enoyl <=> Glycerophosphoglycerol + acyl phosphatidylglycerol tetradec-7-enoyl (rxn08833; gapfilling)
2-Acyl-sn-glycero-3-phosphoglycerol hexadecanoyl + Phosphatidylglycerol dihexadecanoyl <=> Glycerophosphoglycerol + acyl phosphatidylglycerol hexadecanoyl (rxn08834; gapfilling)
2-Acyl-sn-glycero-3-phosphoglycerol hexadec-9-enoyl + Phosphatidylglycerol dihexadec-9-enoyl <=> Glycerophosphoglycerol + acyl phosphatidylglycerol hexadec-9-enoyl (rxn08835; gapfilling)
2-Acyl-sn-glycero-3-phosphoglycerol octadecanoyl + Phosphatidylglycerol dioctadecanoyl <=> Glycerophosphoglycerol + acyl phosphatidylglycerol octadecanoyl (rxn08836; gapfilling)
2-Acyl-sn-glycero-3-phosphoglycerol octadec-11-enoyl + Phosphatidylglycerol dioctadec-11-enoyl <=> Glycerophosphoglycerol + acyl phosphatidylglycerol octadec-11-enoyl (rxn08837; gapfilling)
ATP + L-Lysine + tRNA(Lys) <=> PPi + AMP + L-Lysine-tRNA (Lys) (rxn08857; gapfilling)
Malonyl-acyl-carrierprotein- <=> CO2 + Acetyl-ACP (rxn08861; conditional)
H2O + two disacharide linked murein units, pentapeptide crosslinked tetrapeptide (A2pm->D-ala) (middle of chain) <=> D-Alanine + two disacharide linked murein units, tetrapeptide corsslinked tetrapeptide (A2pm->D-ala) (middle of chain) (rxn08890; gapfilling)
H2O + three disacharide linked murein units (pentapeptide crosslinked tetrapeptide (A2pm->D-ala) tetrapeptide corsslinked tetrapeptide (A2pm->D-ala)) (middle of chain) <=> D-Alanine + three disacharide linked murein units (tetrapeptide crosslinked tetrapeptide (A2pm->D-ala) & tetrapeptide corsslinked tetrapeptide (A2pm->D-ala)) (middle of chain) (rxn08891; gapfilling)
H2O + two linked disacharide pentapeptide and tetrapeptide murein units (uncrosslinked, middle of chain) <=> D-Alanine + two linked disacharide tetrapeptide murein units (uncrosslinked, middle of chain) (rxn08893; gapfilling)
H2O + two linked disacharide pentapeptide and tripeptide murein units (uncrosslinked, middle of chain) <=> D-Alanine + two linked disacharide tetrapeptide and tripeptide murein units (uncrosslinked, middle of chain) (rxn08894; gapfilling)
2 H2O + two disacharide linked murein units, tetrapeptide corsslinked tetrapeptide (A2pm->D-ala) (middle of chain) <=> two linked disacharide tetrapeptide murein units (uncrosslinked, middle of chain) (rxn08895; gapfilling)
H2O + two disacharide linked murein units, tripeptide crosslinked tetrapeptide (A2pm->D-ala) (middle of chain) <=> two linked disacharide tetrapeptide and tripeptide murein units (uncrosslinked, middle of chain) (rxn08896; gapfilling)
2 H2O + two disacharide linked murein units, pentapeptide crosslinked tetrapeptide (A2pm->D-ala) (middle of chain) <=> two linked disacharide pentapeptide and tetrapeptide murein units (uncrosslinked, middle of chain) (rxn08897; gapfilling)
H2O + three disacharide linked murein units (tetrapeptide crosslinked tetrapeptide (A2pm->D-ala) & tetrapeptide corsslinked tetrapeptide (A2pm->D-ala)) (middle of chain) <=> three disacharide linked murein units (tetrapeptide crosslinked tetrapeptide (A2pm->D-ala), one uncrosslinked tetrapaptide) (middle of chain) (rxn08898; gapfilling)
H2O2 + L-Methionine <=> H2O + L-Methionine Sulfoxide (rxn08912; gapfilling)
H2O2 + L-Methionine <=> H2O + L-methionine-R-sulfoxide (rxn08913; gapfilling)
trdrd + L-Methionine Sulfoxide <=> H2O + L-Methionine + trdox (rxn08918; gapfilling)
trdrd + L-methionine-R-sulfoxide <=> H2O + L-Methionine + trdox (rxn08919; gapfilling)
H2O + two disacharide linked murein units, pentapeptide crosslinked tetrapeptide (A2pm->D-ala) (middle of chain) <=> Ala-Ala + two disacharide linked murein units, tripeptide crosslinked tetrapeptide (A2pm->D-ala) (middle of chain) (rxn08926; gapfilling)
H2O + two linked disacharide tetrapeptide murein units (uncrosslinked, middle of chain) <=> D-Alanine + two linked disacharide tetrapeptide and tripeptide murein units (uncrosslinked, middle of chain) (rxn08927; gapfilling)
H2O + two linked disacharide tetrapeptide and tripeptide murein units (uncrosslinked, middle of chain) <=> D-Alanine + two linked disacharide tripeptide murein units (uncrosslinked, middle of chain) (rxn08929; gapfilling)
H2O + two disacharide linked murein units, pentapeptide corsslinked tripeptide (A2pm->A2pm) (middle of chain) <=> Ala-Ala + two disacharide linked murein units, tripeptide crosslinked tripeptide (A2pm->A2pm) (middle of chain) (rxn08930; gapfilling)
2 H2O + two disacharide linked murein units, tripeptide crosslinked tripeptide (A2pm->A2pm) (middle of chain) <=> two linked disacharide tripeptide murein units (uncrosslinked, middle of chain) (rxn08931; gapfilling)
2 H2O + two disacharide linked murein units, pentapeptide corsslinked tripeptide (A2pm->A2pm) (middle of chain) <=> two linked disacharide pentapeptide and tripeptide murein units (uncrosslinked, middle of chain) (rxn08932; gapfilling)
two linked disacharide tetrapeptide murein units (uncrosslinked, middle of chain) <=> 2 N-Acetyl-D-glucosamine(anhydrous)N-Acetylmuramyl-tetrapeptide (rxn08937; gapfilling)
two linked disacharide tetrapeptide and tripeptide murein units (uncrosslinked, middle of chain) <=> N-Acetyl-D-glucosamine(anhydrous)N-Acetylmuramyl-tripeptide + N-Acetyl-D-glucosamine(anhydrous)N-Acetylmuramyl-tetrapeptide (rxn08938; gapfilling)
two linked disacharide tripeptide murein units (uncrosslinked, middle of chain) <=> H2O + 2 N-Acetyl-D-glucosamine(anhydrous)N-Acetylmuramyl-tripeptide (rxn08939; gapfilling)
2 H+ + three disacharide linked murein units (tetrapeptide crosslinked tetrapeptide (A2pm->D-ala), one uncrosslinked tetrapaptide) (middle of chain) <=> N-Acetyl-D-glucosamine(anhydrous)N-Acetylmuramyl-tetrapeptide + two disacharide linked murein units, tetrapeptide corsslinked tetrapeptide (A2pm->D-ala) (middle of chain) (rxn08940; gapfilling)
H2O + D-mannose-6-phosphate <=> Phosphate + D-Mannose (rxn08948; gapfilling)
H2O + dIMP <=> Phosphate + Deoxyinosine (rxn09010; gapfilling)
H2O + dITP <=> Phosphate + H+ + dIDP (rxn09011; gapfilling)
H2O + dATP <=> PPi + H+ + dAMP (rxn09013; gapfilling)
H2O + TTP <=> PPi + H+ + dTMP (rxn09014; gapfilling)
H2O + GTP <=> Guanosine + Triphosphate (rxn09016; gapfilling)
core oligosaccharide lipid A + (O16 antigen)x4 undecaprenyl diphosphate <=> Bactoprenyl diphosphate + (O16 antigen)x4 core oligosaccharide lipid A (rxn09021; gapfilling)
2 O16 antigen undecaprenyl diphosphate <=> H+ + Bactoprenyl diphosphate + (O16 antigen)x2 undecaprenyl diphosphate (rxn09022; gapfilling)
(O16 antigen)x2 undecaprenyl diphosphate + O16 antigen undecaprenyl diphosphate <=> H+ + Bactoprenyl diphosphate + (O16 antigen)x3 undecaprenyl diphosphate (rxn09023; gapfilling)
(O16 antigen)x3 undecaprenyl diphosphate + O16 antigen undecaprenyl diphosphate <=> H+ + Bactoprenyl diphosphate + (O16 antigen)x4 undecaprenyl diphosphate (rxn09024; gapfilling)
Acetyl-CoA + rhamanosyl-N-acetylglucosamyl-undecaprenyl diphosphate <=> CoA + O-acetyl-rhamanosyl-N-acetylglucosamyl-undecaprenyl diphosphate (rxn09025; gapfilling)
UDP-D-galacto-1,4-furanose + glucosyl-O-acetyl-rhamanosyl-N-acetylglucosamyl-undecaprenyl diphosphate <=> UDP + H+ + galactofuranosyl-glucosyl-O-acetyl-rhamanosyl-N-acetylglucosamyl-undecaprenyl diphosphate (rxn09027; gapfilling)
UDP-glucose + O-acetyl-rhamanosyl-N-acetylglucosamyl-undecaprenyl diphosphate <=> UDP + H+ + glucosyl-O-acetyl-rhamanosyl-N-acetylglucosamyl-undecaprenyl diphosphate (rxn09028; gapfilling)
UDP-glucose + galactofuranosyl-glucosyl-O-acetyl-rhamanosyl-N-acetylglucosamyl-undecaprenyl diphosphate <=> UDP + H+ + O16 antigen undecaprenyl diphosphate (rxn09029; gapfilling)
Octadecenoyl-CoA <=> H+ + (2E)-Octadecenoyl-CoA (rxn09038; gapfilling)
S-Adenosyl-L-methionine + 2-Octaprenyl-6-methoxy-1,4-benzoquinol <=> S-Adenosyl-homocysteine + H+ + 2-Octaprenyl3-methyl-6-methoxy- 1,4-benzoquinol (rxn09039; gapfilling)
0.5 O2 + 2-Octaprenyl3-methyl-6-methoxy- 1,4-benzoquinol <=> 2-Octaprenyl-3-methyl-5-hydroxy-6-methoxy-1,4-benzoquinol (rxn09040; gapfilling)
3 H2O + 2 ATP + NAD + 2-Octaprenyl3-methyl-6-methoxy- 1,4-benzoquinol <=> NADH + 2 ADP + 2 Phosphate + 3 H+ + 2-Octaprenyl-3-methyl-5-hydroxy-6-methoxy-1,4-benzoquinol (rxn09041; gapfilling)
0.5 O2 + 2-Octaprenyl-6-methoxyphenol <=> 2-Octaprenyl-6-methoxy-1,4-benzoquinol (rxn09042; gapfilling)
3 H2O + 2 ATP + NAD + 2-Octaprenyl-6-methoxyphenol <=> NADH + 2 ADP + 2 Phosphate + 3 H+ + 2-Octaprenyl-6-methoxy-1,4-benzoquinol (rxn09043; gapfilling)
H2O + 1,2-didodecanoyl-sn-glycerol 3-phosphate <=> Phosphate + H+ + 1,2-Diacyl-sn-glycerol didodecanoyl (rxn09062; gapfilling)
H2O + 1,2-ditetradecanoyl-sn-glycerol 3-phosphate <=> Phosphate + H+ + 1,2-Diacyl-sn-glycerol ditetradecanoyl (rxn09063; gapfilling)
H2O + 1,2-ditetradec-7-enoyl-sn-glycerol 3-phosphate <=> Phosphate + H+ + 1,2-Diacyl-sn-glycerol ditetradec-7-enoyl (rxn09064; gapfilling)
H2O + 1,2-dihexadecanoyl-sn-glycerol 3-phosphate <=> Phosphate + H+ + 1,2-Diacyl-sn-glycerol dihexadecanoyl (rxn09065; gapfilling)
H2O + 1,2-dihexadec-9-enoyl-sn-glycerol 3-phosphate <=> Phosphate + H+ + 1,2-Diacyl-sn-glycerol dihexadec-9-enoyl (rxn09066; gapfilling)
H2O + 1,2-dioctadecanoyl-sn-glycerol 3-phosphate <=> Phosphate + H+ + 1,2-Diacyl-sn-glycerol dioctadecanoyl (rxn09067; gapfilling)
H2O + 1,2-dioctadec-11-enoyl-sn-glycerol 3-phosphate <=> Phosphate + H+ + 1,2-Diacyl-sn-glycerol dioctadec-11-enoyl (rxn09068; gapfilling)
3-phosphoadenylylsulfate + glutaredoxin (reduced) <=> Adenosine 3-5-bisphosphate + H+ + Sulfite + glutaredoxin (oxidized) (rxn09069; gapfilling)
NAD + Pyridoxine phosphate <=> NADH + Pyridoxal phosphate + H+ (rxn09071; gapfilling)
NAD + 4-(Phosphonooxy)-threonine + 1-deoxy-D-xylulose5-phosphate <=> 2 H2O + NADH + Phosphate + CO2 + H+ + Pyridoxine phosphate (rxn09072; gapfilling)
kdo2-lipid a + phosphatidylethanolamine dihexadec-9enoyl <=> 1,2-Diacyl-sn-glycerol dihexadec-9-enoyl + phosphoethanolamine KDO(2)-lipid (A) (rxn09082; gapfilling)
kdo2-lipid a + phosphatidylethanolamine dioctadec-11-enoyl <=> 1,2-Diacyl-sn-glycerol dioctadec-11-enoyl + phosphoethanolamine KDO(2)-lipid (A) (rxn09083; gapfilling)
6 H2O + Phytate <=> 6 Phosphate + L-Inositol (rxn09119; gapfilling)
Succinate + Propionyl-CoA <=> Succinyl-CoA + Propionate (rxn09174; gapfilling)
1.5 O2 + ProtoporphyrinogenIX <=> 3 H2O + Protoporphyrin (rxn09179; gapfilling)
2 O2 + Ubiquinol-8 <=> 2 H+ + 2 O2- + Ubiquinone-8 (rxn09219; gapfilling)
2 O2 + Menaquinol 8 <=> 2 H+ + 2 O2- + Menaquinone 8 (rxn09220; gapfilling)
ATP + Ribose 1-phosphate <=> ADP + H+ + Ribose 1,5-bisphosphate (rxn09221; gapfilling)
H2O + ribose-5-phosphate <=> Phosphate + D-Ribose (rxn09222; gapfilling)
3 H+ + dTDP-rhamnose + kdo-phospho-heptosyl-phospho-heptosyl-heptosyl-kdo2-lipidA <=> dTDP + inner core oligosaccharide lipid A (rxn09225; conditional)
ADP + glutaredoxin (reduced) <=> H2O + dADP + glutaredoxin (oxidized) (rxn09231; gapfilling)
GDP + glutaredoxin (reduced) <=> H2O + dGDP + glutaredoxin (oxidized) (rxn09232; gapfilling)
CDP + glutaredoxin (reduced) <=> H2O + dCDP + glutaredoxin (oxidized) (rxn09233; gapfilling)
UDP + glutaredoxin (reduced) <=> H2O + dUDP + glutaredoxin (oxidized) (rxn09234; gapfilling)
ATP + flavodoxin (reduced) <=> H2O + dATP + flavodoxin (oxidized) (rxn09235; gapfilling)
GTP + flavodoxin (reduced) <=> H2O + dGTP + flavodoxin (oxidized) (rxn09236; gapfilling)
CTP + flavodoxin (reduced) <=> H2O + dCTP + flavodoxin (oxidized) (rxn09237; gapfilling)
UTP + flavodoxin (reduced) <=> H2O + dUTP + flavodoxin (oxidized) (rxn09238; gapfilling)
ATP + L-Serine + 2 H+ <=> PPi + L-seryl-AMP (rxn09245; gapfilling)
Tetradecenoyl-CoA <=> H+ + (2E)-Tetradecenoyl-CoA (rxn09288; gapfilling)

These steps belong to the pathway Other reactions. (part 13 of 37)